proline racemase
Rhea reaction RHEA:10680

Enzyme classification: EC 5.1.1.4, proline racemase
Equation: L-proline = D-proline
Left side:
- L-proline [L-proline zwitterion]: CHEBI:60039; formula C5H9NO2, charge 0; SMILES O=C([O-])[C@@H]1CCC[NH2+]1
Right side:
- D-proline [D-proline zwitterion]: CHEBI:57726; formula C5H9NO2, charge 0; SMILES O=C([O-])[C@H]1CCC[NH2+]1
Reaction SMILES (left to right): O=C([O-])[C@@H]1CCC[NH2+]1>>O=C([O-])[C@H]1CCC[NH2+]1
Status: approved, chemically balanced.
Gene Ontology function: GO:0018112 proline racemase activity
Cross-references: MetaCyc PROLINE-RACEMASE-RXN; KEGG R01255
Specific form of: an L-alpha-amino acid = a D-alpha-amino acid (RHEA:18317)

Enzymes curated in Swiss-Prot (5 proteins, 4 organisms):
- Acetoanaerobium sticklandii (strain ATCC 12662 / DSM 519 / JCM 1433 / CCUG 9281 / NCIMB 10654 / HF) (Clostridium sticklandii): prdF, Proline racemase (E3PTZ4; experimental; PMID:24314397, PMID:5722267)
- Clostridioides difficile (Peptoclostridium difficile): Proline racemase (A8DEZ8; experimental; PMID:17849014)
- Trypanosoma cruzi (strain CL Brener): PA45-A, Proline racemase A (Q4DA80; experimental; PMID:10932226); PA45-B, Proline racemase B (Q868H8)
- Clostridioides difficile (strain 630) (Peptoclostridium difficile): CD630_32370, Proline racemase (Q17ZY4)

Literature: PMID:10932226, PMID:3755058, PMID:1174513, PMID:18044876, PMID:3521739, PMID:17849014
